MNXR159044: Beta-ketoacyl CoA thiolase (16:3 3-oxo-(6Z,9Z,12Z))

Reaction: 3-oxo-(6Z,9Z,12Z)-hexadecatrienoyl-CoA (MNXM1091882) + CoA (MNXM727276) = (4Z,7Z,10Z)-tetradecatrienoyl-CoA (MNXM1094259) + acetyl-CoA (MNXM1104266)
Not balanced or not checked.
Compounds:
- 3-oxo-(6Z,9Z,12Z)-hexadecatrienoyl-CoA (MNXM1091882; biggM:3ohd6912coa)
- CoA (MNXM727276; chebi:57287), C21H32N7O16P3S, charge -4, SMILES CC(C)(COP(=O)([O-])OP(=O)([O-])OC[C@H]1O[C@@H](N2C=NC3=C2N=CN=C3N)[C@H](O)[C@@H]1OP(=O)([O-])[O-])[C@@H](O)C(=O)NCCC(=O)NCCS
- (4Z,7Z,10Z)-tetradecatrienoyl-CoA (MNXM1094259; biggM:td4710coa)
- acetyl-CoA (MNXM1104266; chebi:57288), C23H34N7O17P3S, charge -4, SMILES CC(=O)SCCNC(=O)CCNC(=O)[C@H](O)C(C)(C)COP(=O)([O-])OP(=O)([O-])OC[C@H]1O[C@@H](N2C=NC3=C2N=CN=C3N)[C@H](O)[C@@H]1OP(=O)([O-])[O-]

The same reaction in each source database:
- BiGG KAT163_3OXO6Z9Z12Z_m (Beta-ketoacyl CoA thiolase (16:3 3-oxo-(6Z,9Z,12Z))): Acetyl-CoA + (4Z,7Z,10Z)-tetradecatrienoyl-CoA = Coenzyme A + 3-oxo-(6Z,9Z,12Z)-hexadecatrienoyl-CoA
